Sytl1 (MGI:MGI:1933365)
GO-CAM causal activity model. Organism: Mus musculus.

Annotated activities:
- Sytl1 has protein binding; input Rab27a [physical interaction: PMID 12590134]
Other statements:
- Sytl1 (located in membrane) [direct assay: PMID 11243866]